PSMG4 (Homo sapiens): relations recorded in Comparative Toxicogenomics Database
Pathway Commons computed the links between genes from records about chemicals. Many just mean that two genes share a chemical or a treatment in the cited papers.

PSMG4 has its expression controlled by NOG [PMID 27188386].
PSMG4 is affected by (+)-catechin [PMID 24763279]; Vincristine [PMID 23649840]; aflatoxin B1 [PMID 27153756]; all-trans-retinoic acid [PMID 21934132, 33167477]; aristolochic acid A [PMID 33212167]; bisphenol A [PMID 25047013, 33376534]; butanal [PMID 26079696]; cadmium atom [PMID 35301059]; cyclosporin A [PMID 25562108]; dorsomorphin [PMID 27188386]; ethyl methanesulfonate [PMID 23649840]; formaldehyde [PMID 23649840]; gold molecular entity [PMID 34973136]; isobutanol [PMID 29432896]; ivermectin [PMID 32959892]; ketoconazole [PMID 36621641]; methyl methanesulfonate [PMID 23649840]; ozone [PMID 35430440]; paracetamol [PMID 21420995]; phenylmercury acetate [PMID 26272509, 27188386]; quercetin [PMID 21632981]; temozolomide [PMID 31758290]; urethane [PMID 28818685]; valproic acid [PMID 23179753].